Organism: Homo sapiens
Cofactors: 2Fe-2S
EC: 1.16.3.1

Reactions catalysed
4 Fe2+ + 4 Hydrogen + Oxygen <= 4 Fe3+ + 2 Water

Function
Stores iron in a soluble, non-toxic, readily available form. Important for iron homeostasis. Has ferroxidase activity. Iron is taken up in the ferrous form and deposited as ferric hydroxides after oxidation.

Enzyme or complex: Ferritin, mitochondrial (FTMT, UniProt Q8N4E7)